Curated chemical-gene interactions, Comparative Toxicogenomics Database (part 34 of 37)
Organism: Homo sapiens

- [NOG protein co-treated with the compound co-treated with dorsomorphin co-treated with 4-(5-benzo(1,3)dioxol-5-yl-4-pyridin-2-yl-1H-imidazol-2-yl)benzamide] results in increased expression of THPO mRNA (PMID 27188386)
- [NOG protein co-treated with the compound co-treated with dorsomorphin co-treated with 4-(5-benzo(1,3)dioxol-5-yl-4-pyridin-2-yl-1H-imidazol-2-yl)benzamide] results in increased expression of THRB mRNA (PMID 27188386)
- [NOG protein co-treated with the compound co-treated with dorsomorphin co-treated with 4-(5-benzo(1,3)dioxol-5-yl-4-pyridin-2-yl-1H-imidazol-2-yl)benzamide] results in increased expression of THSD7B mRNA (PMID 27188386)
- [NOG protein co-treated with the compound co-treated with dorsomorphin co-treated with 4-(5-benzo(1,3)dioxol-5-yl-4-pyridin-2-yl-1H-imidazol-2-yl)benzamide] results in increased expression of TIFA mRNA (PMID 27188386)
- [NOG protein co-treated with the compound co-treated with dorsomorphin co-treated with 4-(5-benzo(1,3)dioxol-5-yl-4-pyridin-2-yl-1H-imidazol-2-yl)benzamide] results in increased expression of TIMM10 mRNA (PMID 27188386)
- [NOG protein co-treated with the compound co-treated with dorsomorphin co-treated with 4-(5-benzo(1,3)dioxol-5-yl-4-pyridin-2-yl-1H-imidazol-2-yl)benzamide] results in increased expression of TIPIN mRNA (PMID 27188386)
- [NOG protein co-treated with the compound co-treated with dorsomorphin co-treated with 4-(5-benzo(1,3)dioxol-5-yl-4-pyridin-2-yl-1H-imidazol-2-yl)benzamide] results in increased expression of TJP2 mRNA (PMID 27188386)
- [NOG protein co-treated with the compound co-treated with dorsomorphin co-treated with 4-(5-benzo(1,3)dioxol-5-yl-4-pyridin-2-yl-1H-imidazol-2-yl)benzamide] results in increased expression of TKTL1 mRNA (PMID 27188386)
- [NOG protein co-treated with the compound co-treated with dorsomorphin co-treated with 4-(5-benzo(1,3)dioxol-5-yl-4-pyridin-2-yl-1H-imidazol-2-yl)benzamide] results in increased expression of TLN2 mRNA (PMID 27188386)
- [NOG protein co-treated with the compound co-treated with dorsomorphin co-treated with 4-(5-benzo(1,3)dioxol-5-yl-4-pyridin-2-yl-1H-imidazol-2-yl)benzamide] results in increased expression of TLR3 mRNA (PMID 27188386)
- [NOG protein co-treated with the compound co-treated with dorsomorphin co-treated with 4-(5-benzo(1,3)dioxol-5-yl-4-pyridin-2-yl-1H-imidazol-2-yl)benzamide] results in increased expression of TMBIM6 mRNA (PMID 27188386)
- [NOG protein co-treated with the compound co-treated with dorsomorphin co-treated with 4-(5-benzo(1,3)dioxol-5-yl-4-pyridin-2-yl-1H-imidazol-2-yl)benzamide] results in increased expression of TMCC3 mRNA (PMID 27188386)
- [NOG protein co-treated with the compound co-treated with dorsomorphin co-treated with 4-(5-benzo(1,3)dioxol-5-yl-4-pyridin-2-yl-1H-imidazol-2-yl)benzamide] results in increased expression of TMCO4 mRNA (PMID 27188386)
- [NOG protein co-treated with the compound co-treated with dorsomorphin co-treated with 4-(5-benzo(1,3)dioxol-5-yl-4-pyridin-2-yl-1H-imidazol-2-yl)benzamide] results in increased expression of TMED5 mRNA (PMID 27188386)
- [NOG protein co-treated with the compound co-treated with dorsomorphin co-treated with 4-(5-benzo(1,3)dioxol-5-yl-4-pyridin-2-yl-1H-imidazol-2-yl)benzamide] results in increased expression of TMEFF2 mRNA (PMID 27188386)
- [NOG protein co-treated with the compound co-treated with dorsomorphin co-treated with 4-(5-benzo(1,3)dioxol-5-yl-4-pyridin-2-yl-1H-imidazol-2-yl)benzamide] results in increased expression of TMEM100 mRNA (PMID 27188386)
- [NOG protein co-treated with the compound co-treated with dorsomorphin co-treated with 4-(5-benzo(1,3)dioxol-5-yl-4-pyridin-2-yl-1H-imidazol-2-yl)benzamide] results in increased expression of TMEM107 mRNA (PMID 27188386)
- [NOG protein co-treated with the compound co-treated with dorsomorphin co-treated with 4-(5-benzo(1,3)dioxol-5-yl-4-pyridin-2-yl-1H-imidazol-2-yl)benzamide] results in increased expression of TMEM117 mRNA (PMID 27188386)
- [NOG protein co-treated with the compound co-treated with dorsomorphin co-treated with 4-(5-benzo(1,3)dioxol-5-yl-4-pyridin-2-yl-1H-imidazol-2-yl)benzamide] results in increased expression of TMEM125 mRNA (PMID 27188386)
- [NOG protein co-treated with the compound co-treated with dorsomorphin co-treated with 4-(5-benzo(1,3)dioxol-5-yl-4-pyridin-2-yl-1H-imidazol-2-yl)benzamide] results in increased expression of TMEM139 mRNA (PMID 27188386)
- [NOG protein co-treated with the compound co-treated with dorsomorphin co-treated with 4-(5-benzo(1,3)dioxol-5-yl-4-pyridin-2-yl-1H-imidazol-2-yl)benzamide] results in increased expression of TMEM144 mRNA (PMID 27188386)
- [NOG protein co-treated with the compound co-treated with dorsomorphin co-treated with 4-(5-benzo(1,3)dioxol-5-yl-4-pyridin-2-yl-1H-imidazol-2-yl)benzamide] results in increased expression of TMEM154 mRNA (PMID 27188386)
- [NOG protein co-treated with the compound co-treated with dorsomorphin co-treated with 4-(5-benzo(1,3)dioxol-5-yl-4-pyridin-2-yl-1H-imidazol-2-yl)benzamide] results in increased expression of TMEM163 mRNA (PMID 27188386)
- [NOG protein co-treated with the compound co-treated with dorsomorphin co-treated with 4-(5-benzo(1,3)dioxol-5-yl-4-pyridin-2-yl-1H-imidazol-2-yl)benzamide] results in increased expression of TMEM205 mRNA (PMID 27188386)
- [NOG protein co-treated with the compound co-treated with dorsomorphin co-treated with 4-(5-benzo(1,3)dioxol-5-yl-4-pyridin-2-yl-1H-imidazol-2-yl)benzamide] results in increased expression of TMEM243 mRNA (PMID 27188386)
- [NOG protein co-treated with the compound co-treated with dorsomorphin co-treated with 4-(5-benzo(1,3)dioxol-5-yl-4-pyridin-2-yl-1H-imidazol-2-yl)benzamide] results in increased expression of TMEM255A mRNA (PMID 27188386)
- [NOG protein co-treated with the compound co-treated with dorsomorphin co-treated with 4-(5-benzo(1,3)dioxol-5-yl-4-pyridin-2-yl-1H-imidazol-2-yl)benzamide] results in increased expression of TMEM30A mRNA (PMID 27188386)
- [NOG protein co-treated with the compound co-treated with dorsomorphin co-treated with 4-(5-benzo(1,3)dioxol-5-yl-4-pyridin-2-yl-1H-imidazol-2-yl)benzamide] results in increased expression of TMEM30B mRNA (PMID 27188386)
- [NOG protein co-treated with the compound co-treated with dorsomorphin co-treated with 4-(5-benzo(1,3)dioxol-5-yl-4-pyridin-2-yl-1H-imidazol-2-yl)benzamide] results in increased expression of TMEM37 mRNA (PMID 27188386)
- [NOG protein co-treated with the compound co-treated with dorsomorphin co-treated with 4-(5-benzo(1,3)dioxol-5-yl-4-pyridin-2-yl-1H-imidazol-2-yl)benzamide] results in increased expression of TMEM38B mRNA (PMID 27188386)
- [NOG protein co-treated with the compound co-treated with dorsomorphin co-treated with 4-(5-benzo(1,3)dioxol-5-yl-4-pyridin-2-yl-1H-imidazol-2-yl)benzamide] results in increased expression of TMEM53 mRNA (PMID 27188386)
- [NOG protein co-treated with the compound co-treated with dorsomorphin co-treated with 4-(5-benzo(1,3)dioxol-5-yl-4-pyridin-2-yl-1H-imidazol-2-yl)benzamide] results in increased expression of TMEM54 mRNA (PMID 27188386)
- [NOG protein co-treated with the compound co-treated with dorsomorphin co-treated with 4-(5-benzo(1,3)dioxol-5-yl-4-pyridin-2-yl-1H-imidazol-2-yl)benzamide] results in increased expression of TMEM62 mRNA (PMID 27188386)
- [NOG protein co-treated with the compound co-treated with dorsomorphin co-treated with 4-(5-benzo(1,3)dioxol-5-yl-4-pyridin-2-yl-1H-imidazol-2-yl)benzamide] results in increased expression of TMEM64 mRNA (PMID 27188386)
- [NOG protein co-treated with the compound co-treated with dorsomorphin co-treated with 4-(5-benzo(1,3)dioxol-5-yl-4-pyridin-2-yl-1H-imidazol-2-yl)benzamide] results in increased expression of TMEM74B mRNA (PMID 27188386)
- [NOG protein co-treated with the compound co-treated with dorsomorphin co-treated with 4-(5-benzo(1,3)dioxol-5-yl-4-pyridin-2-yl-1H-imidazol-2-yl)benzamide] results in increased expression of TMOD2 mRNA (PMID 27188386)
- [NOG protein co-treated with the compound co-treated with dorsomorphin co-treated with 4-(5-benzo(1,3)dioxol-5-yl-4-pyridin-2-yl-1H-imidazol-2-yl)benzamide] results in increased expression of TMPRSS11E mRNA (PMID 27188386)
- [NOG protein co-treated with the compound co-treated with dorsomorphin co-treated with 4-(5-benzo(1,3)dioxol-5-yl-4-pyridin-2-yl-1H-imidazol-2-yl)benzamide] results in increased expression of TMPRSS13 mRNA (PMID 27188386)
- [NOG protein co-treated with the compound co-treated with dorsomorphin co-treated with 4-(5-benzo(1,3)dioxol-5-yl-4-pyridin-2-yl-1H-imidazol-2-yl)benzamide] results in increased expression of TMPRSS2 mRNA (PMID 27188386)
- [NOG protein co-treated with the compound co-treated with dorsomorphin co-treated with 4-(5-benzo(1,3)dioxol-5-yl-4-pyridin-2-yl-1H-imidazol-2-yl)benzamide] results in increased expression of TMT1A mRNA (PMID 27188386)
- [NOG protein co-treated with the compound co-treated with dorsomorphin co-treated with 4-(5-benzo(1,3)dioxol-5-yl-4-pyridin-2-yl-1H-imidazol-2-yl)benzamide] results in increased expression of TMTC3 mRNA (PMID 27188386)
- [NOG protein co-treated with the compound co-treated with dorsomorphin co-treated with 4-(5-benzo(1,3)dioxol-5-yl-4-pyridin-2-yl-1H-imidazol-2-yl)benzamide] results in increased expression of TNFRSF10C mRNA (PMID 27188386)
- [NOG protein co-treated with the compound co-treated with dorsomorphin co-treated with 4-(5-benzo(1,3)dioxol-5-yl-4-pyridin-2-yl-1H-imidazol-2-yl)benzamide] results in increased expression of TNFRSF11A mRNA (PMID 27188386)
- [NOG protein co-treated with the compound co-treated with dorsomorphin co-treated with 4-(5-benzo(1,3)dioxol-5-yl-4-pyridin-2-yl-1H-imidazol-2-yl)benzamide] results in increased expression of TNFRSF12A mRNA (PMID 27188386)
- [NOG protein co-treated with the compound co-treated with dorsomorphin co-treated with 4-(5-benzo(1,3)dioxol-5-yl-4-pyridin-2-yl-1H-imidazol-2-yl)benzamide] results in increased expression of TNFRSF21 mRNA (PMID 27188386)
- [NOG protein co-treated with the compound co-treated with dorsomorphin co-treated with 4-(5-benzo(1,3)dioxol-5-yl-4-pyridin-2-yl-1H-imidazol-2-yl)benzamide] results in increased expression of TNFSF11 mRNA (PMID 27188386)
- [NOG protein co-treated with the compound co-treated with dorsomorphin co-treated with 4-(5-benzo(1,3)dioxol-5-yl-4-pyridin-2-yl-1H-imidazol-2-yl)benzamide] results in increased expression of TNFSF9 mRNA (PMID 27188386)
- [NOG protein co-treated with the compound co-treated with dorsomorphin co-treated with 4-(5-benzo(1,3)dioxol-5-yl-4-pyridin-2-yl-1H-imidazol-2-yl)benzamide] results in increased expression of TNIK mRNA (PMID 27188386)
- [NOG protein co-treated with the compound co-treated with dorsomorphin co-treated with 4-(5-benzo(1,3)dioxol-5-yl-4-pyridin-2-yl-1H-imidazol-2-yl)benzamide] results in increased expression of TNS1 mRNA (PMID 27188386)
- [NOG protein co-treated with the compound co-treated with dorsomorphin co-treated with 4-(5-benzo(1,3)dioxol-5-yl-4-pyridin-2-yl-1H-imidazol-2-yl)benzamide] results in increased expression of TOMM40L mRNA (PMID 27188386)
- [NOG protein co-treated with the compound co-treated with dorsomorphin co-treated with 4-(5-benzo(1,3)dioxol-5-yl-4-pyridin-2-yl-1H-imidazol-2-yl)benzamide] results in increased expression of TOMM5 mRNA (PMID 27188386)
- [NOG protein co-treated with the compound co-treated with dorsomorphin co-treated with 4-(5-benzo(1,3)dioxol-5-yl-4-pyridin-2-yl-1H-imidazol-2-yl)benzamide] results in increased expression of TOX2 mRNA (PMID 27188386)
- [NOG protein co-treated with the compound co-treated with dorsomorphin co-treated with 4-(5-benzo(1,3)dioxol-5-yl-4-pyridin-2-yl-1H-imidazol-2-yl)benzamide] results in increased expression of TOX mRNA (PMID 27188386)
- [NOG protein co-treated with the compound co-treated with dorsomorphin co-treated with 4-(5-benzo(1,3)dioxol-5-yl-4-pyridin-2-yl-1H-imidazol-2-yl)benzamide] results in increased expression of TP63 mRNA (PMID 27188386)
- [NOG protein co-treated with the compound co-treated with dorsomorphin co-treated with 4-(5-benzo(1,3)dioxol-5-yl-4-pyridin-2-yl-1H-imidazol-2-yl)benzamide] results in increased expression of TPCN2 mRNA (PMID 27188386)
- [NOG protein co-treated with the compound co-treated with dorsomorphin co-treated with 4-(5-benzo(1,3)dioxol-5-yl-4-pyridin-2-yl-1H-imidazol-2-yl)benzamide] results in increased expression of TPD52L1 mRNA (PMID 27188386)
- [NOG protein co-treated with the compound co-treated with dorsomorphin co-treated with 4-(5-benzo(1,3)dioxol-5-yl-4-pyridin-2-yl-1H-imidazol-2-yl)benzamide] results in increased expression of TPI1 mRNA (PMID 27188386)
- [NOG protein co-treated with the compound co-treated with dorsomorphin co-treated with 4-(5-benzo(1,3)dioxol-5-yl-4-pyridin-2-yl-1H-imidazol-2-yl)benzamide] results in increased expression of TPTE2P6 mRNA (PMID 27188386)
- [NOG protein co-treated with the compound co-treated with dorsomorphin co-treated with 4-(5-benzo(1,3)dioxol-5-yl-4-pyridin-2-yl-1H-imidazol-2-yl)benzamide] results in increased expression of TRABD2A mRNA (PMID 27188386)
- [NOG protein co-treated with the compound co-treated with dorsomorphin co-treated with 4-(5-benzo(1,3)dioxol-5-yl-4-pyridin-2-yl-1H-imidazol-2-yl)benzamide] results in increased expression of TRADD mRNA (PMID 27188386)
- [NOG protein co-treated with the compound co-treated with dorsomorphin co-treated with 4-(5-benzo(1,3)dioxol-5-yl-4-pyridin-2-yl-1H-imidazol-2-yl)benzamide] results in increased expression of TRAF3IP2 mRNA (PMID 27188386)
- [NOG protein co-treated with the compound co-treated with dorsomorphin co-treated with 4-(5-benzo(1,3)dioxol-5-yl-4-pyridin-2-yl-1H-imidazol-2-yl)benzamide] results in increased expression of TRAK2 mRNA (PMID 27188386)
- [NOG protein co-treated with the compound co-treated with dorsomorphin co-treated with 4-(5-benzo(1,3)dioxol-5-yl-4-pyridin-2-yl-1H-imidazol-2-yl)benzamide] results in increased expression of TRAPPC2L mRNA (PMID 27188386)
- [NOG protein co-treated with the compound co-treated with dorsomorphin co-treated with 4-(5-benzo(1,3)dioxol-5-yl-4-pyridin-2-yl-1H-imidazol-2-yl)benzamide] results in increased expression of TRBC1 mRNA (PMID 27188386)
- [NOG protein co-treated with the compound co-treated with dorsomorphin co-treated with 4-(5-benzo(1,3)dioxol-5-yl-4-pyridin-2-yl-1H-imidazol-2-yl)benzamide] results in increased expression of TRGC1 mRNA (PMID 27188386)
- [NOG protein co-treated with the compound co-treated with dorsomorphin co-treated with 4-(5-benzo(1,3)dioxol-5-yl-4-pyridin-2-yl-1H-imidazol-2-yl)benzamide] results in increased expression of TRHDE mRNA (PMID 27188386)
- [NOG protein co-treated with the compound co-treated with dorsomorphin co-treated with 4-(5-benzo(1,3)dioxol-5-yl-4-pyridin-2-yl-1H-imidazol-2-yl)benzamide] results in increased expression of TRIB3 mRNA (PMID 27188386)
- [NOG protein co-treated with the compound co-treated with dorsomorphin co-treated with 4-(5-benzo(1,3)dioxol-5-yl-4-pyridin-2-yl-1H-imidazol-2-yl)benzamide] results in increased expression of TRIM14 mRNA (PMID 27188386)
- [NOG protein co-treated with the compound co-treated with dorsomorphin co-treated with 4-(5-benzo(1,3)dioxol-5-yl-4-pyridin-2-yl-1H-imidazol-2-yl)benzamide] results in increased expression of TRIM25 mRNA (PMID 27188386)
- [NOG protein co-treated with the compound co-treated with dorsomorphin co-treated with 4-(5-benzo(1,3)dioxol-5-yl-4-pyridin-2-yl-1H-imidazol-2-yl)benzamide] results in increased expression of TRIM38 mRNA (PMID 27188386)
- [NOG protein co-treated with the compound co-treated with dorsomorphin co-treated with 4-(5-benzo(1,3)dioxol-5-yl-4-pyridin-2-yl-1H-imidazol-2-yl)benzamide] results in increased expression of TRIM69 mRNA (PMID 27188386)
- [NOG protein co-treated with the compound co-treated with dorsomorphin co-treated with 4-(5-benzo(1,3)dioxol-5-yl-4-pyridin-2-yl-1H-imidazol-2-yl)benzamide] results in increased expression of TRIM6 mRNA (PMID 27188386)
- [NOG protein co-treated with the compound co-treated with dorsomorphin co-treated with 4-(5-benzo(1,3)dioxol-5-yl-4-pyridin-2-yl-1H-imidazol-2-yl)benzamide] results in increased expression of TRIM9 mRNA (PMID 27188386)
- [NOG protein co-treated with the compound co-treated with dorsomorphin co-treated with 4-(5-benzo(1,3)dioxol-5-yl-4-pyridin-2-yl-1H-imidazol-2-yl)benzamide] results in increased expression of TRMT9B mRNA (PMID 27188386)
- [NOG protein co-treated with the compound co-treated with dorsomorphin co-treated with 4-(5-benzo(1,3)dioxol-5-yl-4-pyridin-2-yl-1H-imidazol-2-yl)benzamide] results in increased expression of TRNP1 mRNA (PMID 27188386)
- [NOG protein co-treated with the compound co-treated with dorsomorphin co-treated with 4-(5-benzo(1,3)dioxol-5-yl-4-pyridin-2-yl-1H-imidazol-2-yl)benzamide] results in increased expression of TRPA1 mRNA (PMID 27188386)
- [NOG protein co-treated with the compound co-treated with dorsomorphin co-treated with 4-(5-benzo(1,3)dioxol-5-yl-4-pyridin-2-yl-1H-imidazol-2-yl)benzamide] results in increased expression of TRPS1 mRNA (PMID 27188386)
- [NOG protein co-treated with the compound co-treated with dorsomorphin co-treated with 4-(5-benzo(1,3)dioxol-5-yl-4-pyridin-2-yl-1H-imidazol-2-yl)benzamide] results in increased expression of TSHZ1 mRNA (PMID 27188386)
- [NOG protein co-treated with the compound co-treated with dorsomorphin co-treated with 4-(5-benzo(1,3)dioxol-5-yl-4-pyridin-2-yl-1H-imidazol-2-yl)benzamide] results in increased expression of TSLP mRNA (PMID 27188386)
- [NOG protein co-treated with the compound co-treated with dorsomorphin co-treated with 4-(5-benzo(1,3)dioxol-5-yl-4-pyridin-2-yl-1H-imidazol-2-yl)benzamide] results in increased expression of TSPAN7 mRNA (PMID 27188386)
- [NOG protein co-treated with the compound co-treated with dorsomorphin co-treated with 4-(5-benzo(1,3)dioxol-5-yl-4-pyridin-2-yl-1H-imidazol-2-yl)benzamide] results in increased expression of TSPO mRNA (PMID 27188386)
- [NOG protein co-treated with the compound co-treated with dorsomorphin co-treated with 4-(5-benzo(1,3)dioxol-5-yl-4-pyridin-2-yl-1H-imidazol-2-yl)benzamide] results in increased expression of TTC29 mRNA (PMID 27188386)
- [NOG protein co-treated with the compound co-treated with dorsomorphin co-treated with 4-(5-benzo(1,3)dioxol-5-yl-4-pyridin-2-yl-1H-imidazol-2-yl)benzamide] results in increased expression of TTC39C mRNA (PMID 27188386)
- [NOG protein co-treated with the compound co-treated with dorsomorphin co-treated with 4-(5-benzo(1,3)dioxol-5-yl-4-pyridin-2-yl-1H-imidazol-2-yl)benzamide] results in increased expression of TTC3 mRNA (PMID 27188386)
- [NOG protein co-treated with the compound co-treated with dorsomorphin co-treated with 4-(5-benzo(1,3)dioxol-5-yl-4-pyridin-2-yl-1H-imidazol-2-yl)benzamide] results in increased expression of TTLL11 mRNA (PMID 27188386)
- [NOG protein co-treated with the compound co-treated with dorsomorphin co-treated with 4-(5-benzo(1,3)dioxol-5-yl-4-pyridin-2-yl-1H-imidazol-2-yl)benzamide] results in increased expression of TWIST1 mRNA (PMID 27188386)
- [NOG protein co-treated with the compound co-treated with dorsomorphin co-treated with 4-(5-benzo(1,3)dioxol-5-yl-4-pyridin-2-yl-1H-imidazol-2-yl)benzamide] results in increased expression of TXNL4B mRNA (PMID 27188386)
- [NOG protein co-treated with the compound co-treated with dorsomorphin co-treated with 4-(5-benzo(1,3)dioxol-5-yl-4-pyridin-2-yl-1H-imidazol-2-yl)benzamide] results in increased expression of UBASH3B mRNA (PMID 27188386)
- [NOG protein co-treated with the compound co-treated with dorsomorphin co-treated with 4-(5-benzo(1,3)dioxol-5-yl-4-pyridin-2-yl-1H-imidazol-2-yl)benzamide] results in increased expression of UBL3 mRNA (PMID 27188386)
- [NOG protein co-treated with the compound co-treated with dorsomorphin co-treated with 4-(5-benzo(1,3)dioxol-5-yl-4-pyridin-2-yl-1H-imidazol-2-yl)benzamide] results in increased expression of UCHL1 mRNA (PMID 27188386)
- [NOG protein co-treated with the compound co-treated with dorsomorphin co-treated with 4-(5-benzo(1,3)dioxol-5-yl-4-pyridin-2-yl-1H-imidazol-2-yl)benzamide] results in increased expression of UCHL3 mRNA (PMID 27188386)
- [NOG protein co-treated with the compound co-treated with dorsomorphin co-treated with 4-(5-benzo(1,3)dioxol-5-yl-4-pyridin-2-yl-1H-imidazol-2-yl)benzamide] results in increased expression of UCHL5 mRNA (PMID 27188386)
- [NOG protein co-treated with the compound co-treated with dorsomorphin co-treated with 4-(5-benzo(1,3)dioxol-5-yl-4-pyridin-2-yl-1H-imidazol-2-yl)benzamide] results in increased expression of UGGT2 mRNA (PMID 27188386)
- [NOG protein co-treated with the compound co-treated with dorsomorphin co-treated with 4-(5-benzo(1,3)dioxol-5-yl-4-pyridin-2-yl-1H-imidazol-2-yl)benzamide] results in increased expression of UGP2 mRNA (PMID 27188386)
- [NOG protein co-treated with the compound co-treated with dorsomorphin co-treated with 4-(5-benzo(1,3)dioxol-5-yl-4-pyridin-2-yl-1H-imidazol-2-yl)benzamide] results in increased expression of UGT2B28 mRNA (PMID 27188386)
- [NOG protein co-treated with the compound co-treated with dorsomorphin co-treated with 4-(5-benzo(1,3)dioxol-5-yl-4-pyridin-2-yl-1H-imidazol-2-yl)benzamide] results in increased expression of UGT3A1 mRNA (PMID 27188386)
- [NOG protein co-treated with the compound co-treated with dorsomorphin co-treated with 4-(5-benzo(1,3)dioxol-5-yl-4-pyridin-2-yl-1H-imidazol-2-yl)benzamide] results in increased expression of UGT8 mRNA (PMID 27188386)
- [NOG protein co-treated with the compound co-treated with dorsomorphin co-treated with 4-(5-benzo(1,3)dioxol-5-yl-4-pyridin-2-yl-1H-imidazol-2-yl)benzamide] results in increased expression of UHRF1 mRNA (PMID 27188386)
- [NOG protein co-treated with the compound co-treated with dorsomorphin co-treated with 4-(5-benzo(1,3)dioxol-5-yl-4-pyridin-2-yl-1H-imidazol-2-yl)benzamide] results in increased expression of UNC5C mRNA (PMID 27188386)
- [NOG protein co-treated with the compound co-treated with dorsomorphin co-treated with 4-(5-benzo(1,3)dioxol-5-yl-4-pyridin-2-yl-1H-imidazol-2-yl)benzamide] results in increased expression of UNC80 mRNA (PMID 27188386)
- [NOG protein co-treated with the compound co-treated with dorsomorphin co-treated with 4-(5-benzo(1,3)dioxol-5-yl-4-pyridin-2-yl-1H-imidazol-2-yl)benzamide] results in increased expression of UQCR10 mRNA (PMID 27188386)
- [NOG protein co-treated with the compound co-treated with dorsomorphin co-treated with 4-(5-benzo(1,3)dioxol-5-yl-4-pyridin-2-yl-1H-imidazol-2-yl)benzamide] results in increased expression of USP15 mRNA (PMID 27188386)
- [NOG protein co-treated with the compound co-treated with dorsomorphin co-treated with 4-(5-benzo(1,3)dioxol-5-yl-4-pyridin-2-yl-1H-imidazol-2-yl)benzamide] results in increased expression of USP18 mRNA (PMID 27188386)
- [NOG protein co-treated with the compound co-treated with dorsomorphin co-treated with 4-(5-benzo(1,3)dioxol-5-yl-4-pyridin-2-yl-1H-imidazol-2-yl)benzamide] results in increased expression of USP25 mRNA (PMID 27188386)
- [NOG protein co-treated with the compound co-treated with dorsomorphin co-treated with 4-(5-benzo(1,3)dioxol-5-yl-4-pyridin-2-yl-1H-imidazol-2-yl)benzamide] results in increased expression of USP28 mRNA (PMID 27188386)
- [NOG protein co-treated with the compound co-treated with dorsomorphin co-treated with 4-(5-benzo(1,3)dioxol-5-yl-4-pyridin-2-yl-1H-imidazol-2-yl)benzamide] results in increased expression of USP43 mRNA (PMID 27188386)
- [NOG protein co-treated with the compound co-treated with dorsomorphin co-treated with 4-(5-benzo(1,3)dioxol-5-yl-4-pyridin-2-yl-1H-imidazol-2-yl)benzamide] results in increased expression of USP48 mRNA (PMID 27188386)
- [NOG protein co-treated with the compound co-treated with dorsomorphin co-treated with 4-(5-benzo(1,3)dioxol-5-yl-4-pyridin-2-yl-1H-imidazol-2-yl)benzamide] results in increased expression of USP6NL mRNA (PMID 27188386)
- [NOG protein co-treated with the compound co-treated with dorsomorphin co-treated with 4-(5-benzo(1,3)dioxol-5-yl-4-pyridin-2-yl-1H-imidazol-2-yl)benzamide] results in increased expression of UTRN mRNA (PMID 27188386)
- [NOG protein co-treated with the compound co-treated with dorsomorphin co-treated with 4-(5-benzo(1,3)dioxol-5-yl-4-pyridin-2-yl-1H-imidazol-2-yl)benzamide] results in increased expression of VAMP5 mRNA (PMID 27188386)
- [NOG protein co-treated with the compound co-treated with dorsomorphin co-treated with 4-(5-benzo(1,3)dioxol-5-yl-4-pyridin-2-yl-1H-imidazol-2-yl)benzamide] results in increased expression of VAMP8 mRNA (PMID 27188386)
- [NOG protein co-treated with the compound co-treated with dorsomorphin co-treated with 4-(5-benzo(1,3)dioxol-5-yl-4-pyridin-2-yl-1H-imidazol-2-yl)benzamide] results in increased expression of VASH2 mRNA (PMID 27188386)
- [NOG protein co-treated with the compound co-treated with dorsomorphin co-treated with 4-(5-benzo(1,3)dioxol-5-yl-4-pyridin-2-yl-1H-imidazol-2-yl)benzamide] results in increased expression of VCAN mRNA (PMID 27188386)
- [NOG protein co-treated with the compound co-treated with dorsomorphin co-treated with 4-(5-benzo(1,3)dioxol-5-yl-4-pyridin-2-yl-1H-imidazol-2-yl)benzamide] results in increased expression of VDR mRNA (PMID 27188386)
- [NOG protein co-treated with the compound co-treated with dorsomorphin co-treated with 4-(5-benzo(1,3)dioxol-5-yl-4-pyridin-2-yl-1H-imidazol-2-yl)benzamide] results in increased expression of VGLL1 mRNA (PMID 27188386)
- [NOG protein co-treated with the compound co-treated with dorsomorphin co-treated with 4-(5-benzo(1,3)dioxol-5-yl-4-pyridin-2-yl-1H-imidazol-2-yl)benzamide] results in increased expression of VGLL3 mRNA (PMID 27188386)
- [NOG protein co-treated with the compound co-treated with dorsomorphin co-treated with 4-(5-benzo(1,3)dioxol-5-yl-4-pyridin-2-yl-1H-imidazol-2-yl)benzamide] results in increased expression of VHRT mRNA (PMID 27188386)
- [NOG protein co-treated with the compound co-treated with dorsomorphin co-treated with 4-(5-benzo(1,3)dioxol-5-yl-4-pyridin-2-yl-1H-imidazol-2-yl)benzamide] results in increased expression of VKORC1 mRNA (PMID 27188386)
- [NOG protein co-treated with the compound co-treated with dorsomorphin co-treated with 4-(5-benzo(1,3)dioxol-5-yl-4-pyridin-2-yl-1H-imidazol-2-yl)benzamide] results in increased expression of VMP1 mRNA (PMID 27188386)
- [NOG protein co-treated with the compound co-treated with dorsomorphin co-treated with 4-(5-benzo(1,3)dioxol-5-yl-4-pyridin-2-yl-1H-imidazol-2-yl)benzamide] results in increased expression of VPS13A mRNA (PMID 27188386)
- [NOG protein co-treated with the compound co-treated with dorsomorphin co-treated with 4-(5-benzo(1,3)dioxol-5-yl-4-pyridin-2-yl-1H-imidazol-2-yl)benzamide] results in increased expression of VTCN1 mRNA (PMID 27188386)
- [NOG protein co-treated with the compound co-treated with dorsomorphin co-treated with 4-(5-benzo(1,3)dioxol-5-yl-4-pyridin-2-yl-1H-imidazol-2-yl)benzamide] results in increased expression of WARS1 mRNA (PMID 27188386)
- [NOG protein co-treated with the compound co-treated with dorsomorphin co-treated with 4-(5-benzo(1,3)dioxol-5-yl-4-pyridin-2-yl-1H-imidazol-2-yl)benzamide] results in increased expression of WASIR2 mRNA (PMID 27188386)
- [NOG protein co-treated with the compound co-treated with dorsomorphin co-treated with 4-(5-benzo(1,3)dioxol-5-yl-4-pyridin-2-yl-1H-imidazol-2-yl)benzamide] results in increased expression of WDPCP mRNA (PMID 27188386)
- [NOG protein co-treated with the compound co-treated with dorsomorphin co-treated with 4-(5-benzo(1,3)dioxol-5-yl-4-pyridin-2-yl-1H-imidazol-2-yl)benzamide] results in increased expression of WDR17 mRNA (PMID 27188386)
- [NOG protein co-treated with the compound co-treated with dorsomorphin co-treated with 4-(5-benzo(1,3)dioxol-5-yl-4-pyridin-2-yl-1H-imidazol-2-yl)benzamide] results in increased expression of WDR47 mRNA (PMID 27188386)
- [NOG protein co-treated with the compound co-treated with dorsomorphin co-treated with 4-(5-benzo(1,3)dioxol-5-yl-4-pyridin-2-yl-1H-imidazol-2-yl)benzamide] results in increased expression of WDR72 mRNA (PMID 27188386)
- [NOG protein co-treated with the compound co-treated with dorsomorphin co-treated with 4-(5-benzo(1,3)dioxol-5-yl-4-pyridin-2-yl-1H-imidazol-2-yl)benzamide] results in increased expression of WDR77 mRNA (PMID 27188386)
- [NOG protein co-treated with the compound co-treated with dorsomorphin co-treated with 4-(5-benzo(1,3)dioxol-5-yl-4-pyridin-2-yl-1H-imidazol-2-yl)benzamide] results in increased expression of WDSUB1 mRNA (PMID 27188386)
- [NOG protein co-treated with the compound co-treated with dorsomorphin co-treated with 4-(5-benzo(1,3)dioxol-5-yl-4-pyridin-2-yl-1H-imidazol-2-yl)benzamide] results in increased expression of WFDC21P mRNA (PMID 27188386)
- [NOG protein co-treated with the compound co-treated with dorsomorphin co-treated with 4-(5-benzo(1,3)dioxol-5-yl-4-pyridin-2-yl-1H-imidazol-2-yl)benzamide] results in increased expression of WFDC2 mRNA (PMID 27188386)
- [NOG protein co-treated with the compound co-treated with dorsomorphin co-treated with 4-(5-benzo(1,3)dioxol-5-yl-4-pyridin-2-yl-1H-imidazol-2-yl)benzamide] results in increased expression of WIF1 mRNA (PMID 27188386)
- [NOG protein co-treated with the compound co-treated with dorsomorphin co-treated with 4-(5-benzo(1,3)dioxol-5-yl-4-pyridin-2-yl-1H-imidazol-2-yl)benzamide] results in increased expression of WLS mRNA (PMID 27188386)
- [NOG protein co-treated with the compound co-treated with dorsomorphin co-treated with 4-(5-benzo(1,3)dioxol-5-yl-4-pyridin-2-yl-1H-imidazol-2-yl)benzamide] results in increased expression of WNT2 mRNA (PMID 27188386)
- [NOG protein co-treated with the compound co-treated with dorsomorphin co-treated with 4-(5-benzo(1,3)dioxol-5-yl-4-pyridin-2-yl-1H-imidazol-2-yl)benzamide] results in increased expression of WNT4 mRNA (PMID 27188386)

Compound: Valproic Acid (MeSH D014635)
